protein sprouty homolog 3
KEGG ortholog K17384
Symbol: SPRY3

Genes in model organisms:
* Homo sapiens (human): SPRY3
